Biotin biosynthesis in Shigella sonnei (strain Ss046)

Class: Cofactor biosynthesis

Member: 8-amino-7-oxononanoate synthase, gene bioF (SSON_0755), UniProt Q3Z408, EC 2.3.1.47
  6-carboxyhexanoyl-[ACP] + L-alanine + H(+) = (8S)-8-amino-7-oxononanoate + holo-[ACP] + CO2 [RHEA:42288]
  Cofactors: pyridoxal 5'-phosphate
  Evidence for the pathway: by sequence model
Member: Pimeloyl-[acyl-carrier protein] methyl ester esterase, gene bioH (SSON_3545), UniProt Q3YWL3, EC 3.1.1.85
  6-carboxyhexanoyl-[ACP] methyl ester + H2O = 6-carboxyhexanoyl-[ACP] + methanol + H(+) [RHEA:42700]
  Location: Cytoplasm
  Function: The physiological role of BioH is to remove the methyl group introduced by BioC when the pimeloyl moiety is complete. It allows to synthesize pimeloyl-ACP via the fatty acid synthetic pathway through the hydrolysis of the ester bonds of pimeloyl-ACP esters.
  Evidence for the pathway: by sequence model

Sub-pathway: biotin from 7,8-diaminononanoate
Step 2 of 2: Biotin synthase, gene bioB (SSON_0754), UniProt Q3Z409, EC 2.8.1.6
  (4R,5S)-dethiobiotin + (sulfur carrier)-SH + 2 reduced [2Fe-2S]-[ferredoxin] + 2 S-adenosyl-L-methionine = (sulfur carrier)-H + biotin + 2 5'-deoxyadenosine + 2 L-methionine + 2 oxidized [2Fe-2S]-[ferredoxin] [RHEA:22060]
  Cofactors: [4Fe-4S] cluster, [2Fe-2S] cluster
  Evidence for the pathway: by sequence model
